a 3-oxododecanoyl-[acp domain within a fatty acid synthase] (cpd48493) in ModelSEED biochemistry

formula C26H46N3O10PR2S, charge 0; SMILES *[NH2+][C@@H](COP(=O)([O-])OCC(C)(C)[C@@H](O)C(=O)NCCC(=O)NCCSC(=O)CC(=O)CCCCCCCCC)C(*)=O

MetaCyc 3-oxo-dodecanoyl-TYPE-I-FAS-ACPs

Formed in:
- NADP + a (3R)-3-hydroxydodecanoyl-[acp domain within a fatty acid synthase] <=> NADPH + H+ + a 3-oxododecanoyl-[acp domain within a fatty acid synthase] (rxn57454)
- H+ + Malonyl-CoA + a decanoyl-[acp domain within a fatty acid synthase] <=> CoA + CO2 + a 3-oxododecanoyl-[acp domain within a fatty acid synthase] (rxn58070)